MNXR194526: 2-heptyl-1-hydroxyquinolin-4(1H)-one methyltransferase

Reaction: S-adenosyl-L-homocysteine (MNXM1102167) + 3,5-dimethyl-1-oxo-2-[3-oxo-3-(pyrrolidin-1-yl)propyl]-1,5-dihydrobenzo[4,5]imidazo[1,2-a]pyridine-4-carbonitrile (MNXM1121605) + H(+) (MNXM1) = 3-methyl-1-oxo-2-[3-oxo-3-(pyrrolidin-1-yl)propyl]-1,5-dihydrobenzo[4,5]imidazo[1,2-a]pyridine-4-carbonitrile (MNXM1121411) + S-adenosyl-L-methionine (MNXM1363767)
Mass and charge balanced.
EC numbers: 2.1.1; 2.1.1.374 (2-heptyl-1-hydroxyquinolin-4(1H)-one methyltransferase)

The same reaction in each source database:
- MetaCyc RXN-22020: S-adenosyl-L-methionine + 3-methyl-1-oxo-2-[3-oxo-3-(pyrrolidin-1-yl)propyl]-1,5-dihydrobenzo[4,5]imidazo[1,2-a]pyridine-4-carbonitrile => 3-methyl-1-oxo-2-[3-oxo-3-(pyrrolidin-1-yl)propyl]-N-methyl-1,5-dihydrobenzo[4,5]imidazo[1,2-a]pyridine-4-carbonitrile + S-adenosyl-L-homocysteine + H+
- Rhea 65932: 3-methyl-1-oxo-2-[3-oxo-3-(pyrrolidin-1-yl)propyl]-1,5-dihydrobenzo[4,5]imidazo[1,2-a]pyridine-4-carbonitrile + S-adenosyl-L-methionine = 3,5-dimethyl-1-oxo-2-[3-oxo-3-(pyrrolidin-1-yl)propyl]-1,5-dihydrobenzo[4,5]imidazo[1,2-a]pyridine-4-carbonitrile + S-adenosyl-L-homocysteine + H(+)
